Inorganic Ion Transport and Metabolism in Blattabacterium cuenoti
Subsystem of Ponce-de-Léon2013 - Genome scale metabolic model for Blattabacterium cuenoti (iMP240) (BioModels MODEL1311070000), a genome-scale metabolic model of Blattabacterium cuenoti. It holds 1 reaction and 1 gene.

- magnesium [extraorganism] <-> magnesium [cytosol]. magnesium (Mg+2) transport, encoded by BLBBGE_123.